AMN1 (Homo sapiens): relations recorded in Comparative Toxicogenomics Database
This database curates links between chemicals and genes. Its gene-to-gene pairs are inferred by rule, often only because both genes are linked to the same chemical, so the cited papers may not show a direct effect.

AMN1 has its state changed by ABCB1 [PMID 25728017, 28903495]; ALAD [PMID 16341691, 19515364, 20510440, 28903495, 30025905, 30081045]; ALDH2 [PMID 28212632, 28903495]; AQP7 [PMID 11972053, 32406909]; AQP9 [PMID 11972053, 19341753, 32406909]; AS3MT [PMID 28537708, 32406909]; BACH1 [PMID 28903495, 36096218]; CTSL [PMID 23968587, 32406909]; GCLM [PMID 25728017, 28903495]; GSTO1 [PMID 16930657, 32406909]; GSTT1 [PMID 25728017, 28903495]; HECTD4 [PMID 28212632, 28903495]; MT2A [PMID 22005883, 28903495]; MYL2 [PMID 28212632, 28903495]; PNP [PMID 12928150, 19248796, 32406909]; SLC11A2 [PMID 25483413, 28903495]; SLC4A7 [PMID 17687451, 28903495]; SLCO1B1 [PMID 16479312, 32406909]; STIM1 [PMID 24953315, 28903495]; TRPC1 [PMID 24953315, 28903495]; VDR [PMID 19515364, 20692022, 23433214, 28903495].
AMN1 is affected by BKM120 [PMID 36139627]; Lactic Acid [PMID 30851411]; N(alpha)-methyl-L-tryptophan [PMID 31054353]; arsenite(3-) [PMID 32406909]; benzo[a]pyrene [PMID 27901495]; cisplatin [PMID 27392435]; cyclosporin A [PMID 25562108]; formaldehyde [PMID 23649840]; gallic acid [PMID 34408198]; genistein [PMID 18847459]; lead(0) [PMID 28903495]; leflunomide [PMID 28988120]; methyl methanesulfonate [PMID 23649840]; phenobarbital [PMID 19084549]; quercetin [PMID 21632981]; sotorasib [PMID 36139627]; sunitinib [PMID 31533062]; temozolomide [PMID 31758290]; trametinib [PMID 36139627]; trichostatin A [PMID 24935251]; valproic acid [PMID 25979313, 28001369, 29154799].
AMN1 is in a complex with G3BP1.